MNXR193473: alcohol dehydrogenase

Reaction: NADH (MNXM10) + (R)-3-hydroxybutanal (MNXM1132500) + H(+) (MNXM1) = (R)-butane-1,3-diol (MNXM31608) + NAD(+) (MNXM8)
Mass and charge balanced.
Compounds:
- NADH (MNXM10; chebi:57945), C21H27N7O14P2, charge -2, SMILES NC(=O)C1=CN([C@@H]2O[C@H](COP(=O)([O-])OP(=O)([O-])OC[C@H]3O[C@@H](N4C=NC5=C4N=CN=C5N)[C@H](O)[C@@H]3O)[C@@H](O)[C@H]2O)C=CC1
- (R)-3-hydroxybutanal (MNXM1132500; metacycM:CPD-23750), C4H8O2, charge 0, SMILES C[C@@H](O)CC=O
- H(+) (MNXM1; mnx:PROTON), H, charge 1, SMILES [H+]
- (R)-butane-1,3-diol (MNXM31608; chebi:52687), C4H10O2, charge 0, SMILES C[C@@H](O)CCO
- NAD(+) (MNXM8; chebi:57540), C21H26N7O14P2, charge -1, SMILES NC(=O)C1=CC=C[N+]([C@@H]2O[C@H](COP(=O)([O-])OP(=O)([O-])OC[C@H]3O[C@@H](N4C=NC5=C4N=CN=C5N)[C@H](O)[C@@H]3O)[C@@H](O)[C@H]2O)=C1
EC numbers: 1.1.1.1 (alcohol dehydrogenase)

The same reaction in each source database:
- MetaCyc RXN-21862: (R)-butane-1,3-diol + NAD+ => (R)-3-hydroxybutanal + NADH + H+
